ZNF571 (zinc finger protein 571)
Homo sapiens, CollecTRI

Content: signed transcription factor to target gene interactions collected from curated and text-mined resources

Targets with no sign in the literature, counted as activated by default (2):
- TRIM28 (tripartite motif containing 28): ExTRI; PMID 10347202, 11278721
- HP (haptoglobin): ExTRI; PMID 11278721
